MNXR201155: reaction in the MetaNetX namespace

Reaction: diphosphate + gamma-curcumene = (2Z,6Z)-farnesyl diphosphate
Mass and charge balanced.
Compounds:
- diphosphate (MNXM11; chebi:33019), HO7P2, charge -3, SMILES [H]OP(=O)([O-])OP(=O)([O-])[O-]
- gamma-curcumene (MNXM5763; chebi:63696), C15H24, charge 0, SMILES CC(C)=CCC[C@@H](C)C1=CC=C(C)CC1
- (2Z,6Z)-farnesyl diphosphate (MNXM732546; chebi:60374), C15H25O7P2, charge -3, SMILES CC(C)=CCC/C(C)=C\CC/C(C)=C\COP(=O)([O-])OP(=O)([O-])[O-]

The same reaction in each source database:
- Rhea 68784: (2Z,6Z)-farnesyl diphosphate = gamma-curcumene + diphosphate
